Pathway figure: Mechanisms by which diabetes increases cardiovascular disease
Paper: Mechanisms by which diabetes increases cardiovascular disease. Christian A. Gleissner, et al. Drug Discov Today Dis Mech. ;4(3):131-140. PMC2504760, F1
Text mining of the figure suggests these Homo sapiens genes: AR, ICAM1, VCAM1, TNF, CD36

Caption: Four hyperglycemia-related mechanisms may promote diabetic atherosclerosis: 1. The polyol pathway (green), 2. formation of advanced glycation end products (AGE, blue), 3. activation of protein kinase C (PKC) isoforms (orange), 4. the 12/15-lipoxyenase pathway (pink) and 5. the hexosamine pathway (yellow). All four mechanisms result in increased formation of reactive oxygen species (ROS) and promote diabetic atherosclerosis by various mechanisms as depicted in the figure. Colors of boxes in arrows, cells and ECM indicate relevant pathway.12/15-LO = 12-/15-Lipoxygenase, AR = aldose reductase, EC = endothelial cell, ECM = extracellular matrix, Fruc = fructose, GFAT = glutamine-fructose-6-phopshate amidotransferase, Glc = glucose, Mo = monocyte, Mϕ = macrophage, RAGE = receptor for advanced glycation end products, SDH = sorbitol dehydroganse, VSMC = vascular smooth muscle cell, other abbreviations are explained in the text.
